Reaction: H+ + NADPH + p-Nitrobenzaldehyde <-> NADP+ + p-Nitrobenzyl alcohol (SABIO-RK) (part 1 of 2)

Bacillus subtilis: With NAD(+) or NADP(+) as acceptor (EC 1.1.1), yhdN (P80874). Source: Structural and catalytic diversity in the two family 11 aldo-keto reductases (PMID 15019785).
  NADPH + p-Nitrobenzaldehyde + H+ => NADP+ + p-Nitrobenzyl alcohol; rate law Michaelis-Menten; pH 7, 25 °C; kcat 1.09 s^-1, Km(p-Nitrobenzaldehyde) 0.00067 M, concentration(NADPH) 0.00025 M, concentration(p-Nitrobenzaldehyde) 0.25 M
Bos taurus: prostaglandin-F synthase (EC 1.1.1.188), AKR1C3 (P05980). Source: A lung type prostaglandin F synthase is expressed in bovine liver: cDNA sequence and expression in E. coli (PMID 1339268).
  p-Nitrobenzaldehyde + H+ + NADPH => NADP+ + p-Nitrobenzyl alcohol; tissue lung; recombinant; pH 6.5, 37 °C; Km(p-Nitrobenzaldehyde) 8.3e-06 M, concentration(NADPH) 8e-05 M, concentration(p-Nitrobenzaldehyde) 0 to 0.0005 M
Bos taurus: prostaglandin-F synthase (EC 1.1.1.188), AKR1C3 (P52897). Source: A lung type prostaglandin F synthase is expressed in bovine liver: cDNA sequence and expression in E. coli (PMID 1339268).
  NADPH + H+ + p-Nitrobenzaldehyde => NADP+ + p-Nitrobenzyl alcohol; tissue liver; recombinant; pH 6.5, 37 °C; concentration(p-Nitrobenzaldehyde) 0 to 0.0005 M, Km(p-Nitrobenzaldehyde) 8e-07 M, concentration(NADPH) 8e-05 M
Bos taurus: prostaglandin-F synthase (EC 1.1.1.188), AKR1C3 (P52897). Source: Purification and characterization of prostaglandin F synthase from bovine liver (PMID 1605628).
  NADPH + p-Nitrobenzaldehyde + H+ => NADP+ + p-Nitrobenzyl alcohol; tissue liver; rate law Michaelis-Menten; pH 6.5, 37 °C; concentration(NADPH) 0.0005 M, concentration(p-Nitrobenzaldehyde) 0 to 0.0005 M, Vmax 5.167e-06 mol s^-1 g^-1, Km(p-Nitrobenzaldehyde) 1.43e-05 M
  p-Nitrobenzaldehyde + H+ + NADPH => NADP+ + p-Nitrobenzyl alcohol; tissue liver; rate law Michaelis-Menten; pH 6.5, 37 °C; concentration(p-Nitrobenzaldehyde) 0.0005 M, Vmax 4.117e-06 mol s^-1 g^-1, Km(NADPH) 6.9e-06 M
  p-Nitrobenzaldehyde + H+ + NADPH => p-Nitrobenzyl alcohol + NADP+; tissue liver; inhibited by Mercuric chloride; IC50(Mercury(II) chloride) 1e-06 M
  p-Nitrobenzaldehyde + H+ + NADPH => NADP+ + p-Nitrobenzyl alcohol; tissue liver; inhibited by Silver nitrate; IC50(Silver nitrate) 1e-06 M
  H+ + p-Nitrobenzaldehyde + NADPH => NADP+ + p-Nitrobenzyl alcohol; tissue liver; inhibited by Cadmium sulfate; IC50(Cadmium sulfate) 2e-06 M
  p-Nitrobenzaldehyde + NADPH + H+ => p-Nitrobenzyl alcohol + NADP+; tissue liver; inhibited by Copper sulfate; IC50(Copper sulfate) 4e-06 M
  NADPH + p-Nitrobenzaldehyde + H+ => NADP+ + p-Nitrobenzyl alcohol; tissue liver; inhibited by Zinc sulfate; IC50(Zinc sulfate) 9e-05 M
  H+ + NADPH + p-Nitrobenzaldehyde => p-Nitrobenzyl alcohol + NADP+; tissue liver; inhibited by Quercetin; IC50(Quercetin) 3e-06 M
  H+ + NADPH + p-Nitrobenzaldehyde => NADP+ + p-Nitrobenzyl alcohol; tissue liver; inhibited by Ethacrynic acid; IC50(Ethacrynic acid) 8e-07 M
  H+ + NADPH + p-Nitrobenzaldehyde => NADP+ + p-Nitrobenzyl alcohol; tissue liver; inhibited by Fenbufen; IC50(Fenbufen) 1e-06 M
  p-Nitrobenzaldehyde + NADPH + H+ => NADP+ + p-Nitrobenzyl alcohol; tissue liver; inhibited by Mefenamic acid; IC50(Mefenamic acid) 3e-07 M
  p-Nitrobenzaldehyde + H+ + NADPH => p-Nitrobenzyl alcohol + NADP+; tissue liver; inhibited by Indomethacin; IC50(Indomethacin) 4e-06 M
  p-Nitrobenzaldehyde + H+ + NADPH => NADP+ + p-Nitrobenzyl alcohol; tissue liver; inhibited by Disulfiram; IC50(Disulfiram) 6e-07 M
  NADPH + p-Nitrobenzaldehyde + H+ => p-Nitrobenzyl alcohol + NADP+; tissue liver; inhibited by Rutin; IC50(Rutin) 1.6e-05 M
  H+ + p-Nitrobenzaldehyde + NADPH => NADP+ + p-Nitrobenzyl alcohol; tissue liver; inhibited by Clemastine; IC50(Clemastine) 6e-06 M
  p-Nitrobenzaldehyde + NADPH + H+ => p-Nitrobenzyl alcohol + NADP+; tissue liver; inhibited by Benzoic anhydride; IC50(Benzoic anhydride) 5.4e-05 M
  H+ + NADPH + p-Nitrobenzaldehyde => NADP+ + p-Nitrobenzyl alcohol; tissue liver; inhibited by Aspirin; IC50(Acetylsalicylic acid) 8e-05 M
  H+ + p-Nitrobenzaldehyde + NADPH => p-Nitrobenzyl alcohol + NADP+; tissue liver; inhibited by Valproic acid; IC50(Valproic acid) 0.0001 M
  p-Nitrobenzaldehyde + NADPH + H+ => NADP+ + p-Nitrobenzyl alcohol; tissue liver; inhibited by (+)-Catechin; IC50((+)-Catechin) 0.0001 M
  p-Nitrobenzaldehyde + NADPH + H+ => p-Nitrobenzyl alcohol + NADP+; tissue liver; inhibited by Quercitrin; IC50(Quercitrin) 1e-05 M
  H+ + p-Nitrobenzaldehyde + NADPH => p-Nitrobenzyl alcohol + NADP+; tissue liver; inhibited by Cromolyn; IC50(Cromolyn) 1e-06 M
  H+ + p-Nitrobenzaldehyde + NADPH => p-Nitrobenzyl alcohol + NADP+; tissue liver; inhibited by Flurbiprofen; IC50(Flurbiprofen) 0.0023 M
  H+ + p-Nitrobenzaldehyde + NADPH => NADP+ + p-Nitrobenzyl alcohol; tissue liver; inhibited by Ketoprofen; IC50(Ketoprofen) 0.0005 M
  p-Nitrobenzaldehyde + H+ + NADPH => NADP+ + p-Nitrobenzyl alcohol; tissue liver; inhibited by Cibacron blue 3GA; IC50(Cibacron blue 3GA) 2e-06 M
  NADPH + H+ + p-Nitrobenzaldehyde => p-Nitrobenzyl alcohol + NADP+; tissue liver; inhibited by Furosemide; IC50(Furosemide) 8e-06 M
Bos taurus: prostaglandin-F synthase (EC 1.1.1.188), AKR1C3 (P52897). Source: Enzymatic formation of prostaglandin F2 alpha from prostaglandin H2 and D2. Purification and properties of prostaglandin F synthetase from bovine lung (PMID 3858278).
  NADPH + p-Nitrobenzaldehyde => NADP+ + p-Nitrobenzyl alcohol; tissue lung; pH 6.5, 37 °C; concentration(p-Nitrobenzaldehyde) 0 to 0.0005 M, concentration(NADP+) 8e-05 M, Km(p-Nitrobenzaldehyde) 0.000125 M
Bos taurus: glucuronate reductase (EC 1.1.1.19). Source: Inhibition of hexonate dehydrogenase and aldose reductase from bovine retina by sorbinil, statil, M79175 and valproate (PMID 3091036).
  p-Nitrobenzaldehyde + NADPH + H+ => NADP+ + p-Nitrobenzyl alcohol; tissue retina; inhibited by Sorbinil; concentration(NADPH) 0.00016 M, IC50(Sorbinil) 3.9e-06 M, concentration(4-Nitrobenzaldehyde) 0.0005 M
  H+ + NADPH + p-Nitrobenzaldehyde => p-Nitrobenzyl alcohol + NADP+; tissue retina; inhibited by M79175; concentration(4-Nitrobenzaldehyde) 0.0005 M, IC50(M79175) 1.8e-07 M, concentration(NADPH) 0.00016 M
  p-Nitrobenzaldehyde + NADPH + H+ => NADP+ + p-Nitrobenzyl alcohol; tissue retina; inhibited by ICI 105552; concentration(NADPH) 0.00016 M, concentration(4-Nitrobenzaldehyde) 0.0005 M, IC50(ICI 105552) 1.4e-05 M
  H+ + NADPH + p-Nitrobenzaldehyde => NADP+ + p-Nitrobenzyl alcohol; tissue retina; inhibited by Valproic acid; IC50(Valproic acid) 9.8e-05 M, concentration(4-Nitrobenzaldehyde) 0.0005 M, concentration(NADPH) 0.00016 M
  p-Nitrobenzaldehyde + NADPH + H+ => NADP+ + p-Nitrobenzyl alcohol; tissue retina; inhibited by M7HEQ; IC50(M7HEQ) 1.5e-06 M, concentration(NADPH) 0.00016 M, concentration(4-Nitrobenzaldehyde) 0.0005 M
Bos taurus: alcohol dehydrogenase (NADP+) (EC 1.1.1.2), AKR1A1 (Q3ZCJ2). Source: Purification and Characterization of a Reduced Nicotinamide Adenine Dinucleotide Phosphate-linked Aldehyde Reductase from Brain (PMID 4393513).
  p-Nitrobenzaldehyde + NADPH => p-Nitrobenzyl alcohol + NADP+; pH 7, 22 °C; Km(p-Nitrobenzaldehyde) 6e-06 M, Vmax 1.183e-06 mol s^-1 g^-1, concentration(NADPH) 0.00016 M
Bos taurus: aldehyde reductase (EC 1.1.1.21).
  NADPH + p-Nitrobenzaldehyde + H+ => NADP+ + p-Nitrobenzyl alcohol; rate law Sequential ordered Bi Bi; recombinant; pH 6.2, 37 °C; Km(NADPH) 8.2e-06 ± 1e-06 M, Km(p-Nitrobenzaldehyde) 3e-05 M, Vmax 9e-06 mol s^-1 g^-1, Kd(NADPH) 5.41e-06 ± 5e-07 M, concentration(NADPH) 0 to 5e-05 M, kcat/Km(p-Nitrobenzaldehyde) 9000 M^-1 s^-1, kcat 0.27 s^-1
Bos taurus: aldehyde reductase (EC 1.1.1.21), AKR1B1 (P16116). Source: Inhibition of hexonate dehydrogenase and aldose reductase from bovine retina by sorbinil, statil, M79175 and valproate (PMID 3091036).
  p-Nitrobenzaldehyde + H+ + NADPH => NADP+ + p-Nitrobenzyl alcohol; tissue retina; inhibited by Statil; concentration(4-Nitrobenzaldehyde) 0.0005 M, IC50(Statil) 8.9e-07 M, concentration(NADPH) 0.00016 M
  H+ + p-Nitrobenzaldehyde + NADPH => p-Nitrobenzyl alcohol + NADP+; tissue retina; inhibited by Sorbinil; concentration(NADPH) 0.00016 M, concentration(4-Nitrobenzaldehyde) 0.0005 M, IC50(Sorbinil) 2e-06 M
  p-Nitrobenzaldehyde + NADPH + H+ => p-Nitrobenzyl alcohol + NADP+; tissue retina; inhibited by ICI 105552; concentration(4-Nitrobenzaldehyde) 0.0005 M, IC50(ICI 105552) 3.1e-06 M, concentration(NADPH) 0.00016 M
  p-Nitrobenzaldehyde + NADPH + H+ => NADP+ + p-Nitrobenzyl alcohol; tissue retina; inhibited by M7HEQ; concentration(4-Nitrobenzaldehyde) 0.0005 M, IC50(M7HEQ) 7.4e-06 M, concentration(NADPH) 0.00016 M
  H+ + p-Nitrobenzaldehyde + NADPH => NADP+ + p-Nitrobenzyl alcohol; tissue retina; inhibited by Menadione; IC50(Menadione) 2.5e-05 M, concentration(4-Nitrobenzaldehyde) 0.0005 M, concentration(NADPH) 0.00016 M
Canis familiaris: trans-1,2-dihydrobenzene-1,2-diol dehydrogenase (EC 1.3.1.20), DHDH (Q9TV68). Source: Purification and characterization of dimeric dihydrodiol dehydrogenase from dog liver (PMID 7852295).
  NADPH + p-Nitrobenzaldehyde + H+ => p-Nitrobenzyl alcohol + NADP+; tissue liver; rate law Michaelis-Menten; pH 7.5, 25 °C; concentration(NADPH) 0.0001 M, Vmax 5.45e-05 mol s^-1 g^-1, Vmax/Km(p-Nitrobenzaldehyde) 0.008333 l g^-1 s^-1, Km(p-Nitrobenzaldehyde) 0.0059 M
Escherichia coli: With NAD(+) or NADP(+) as acceptor (EC 1.1.1), dkgB (P30863). Source: Identification of a novel NADH-specific aldo-keto reductase using sequence and structural homologies (PMID 16813561).
  p-Nitrobenzaldehyde + NADPH => p-Nitrobenzyl alcohol + NADP+; rate law Substrate inhibition; recombinant; pH 7, 25 °C; kcat 50.8 ± 11.6 s^-1, Km(NADPH) 0.0001 ± 3.6e-05 M
  NADPH + p-Nitrobenzaldehyde => NADP+ + p-Nitrobenzyl alcohol; rate law Substrate inhibition; recombinant; pH 7, 25 °C; kcat 74.9 ± 40 s^-1, Km(p-Nitrobenzaldehyde) 0.00178 ± 0.0007 M
Gallus gallus: alcohol dehydrogenase (NADP+) (EC 1.1.1.2). Source: Isolation and characterization of multiforms of aldehyde reductase in chicken kidney (PMID 6343086).
  NADPH + p-Nitrobenzaldehyde + H+ => p-Nitrobenzyl alcohol + NADP+; tissue kidney; rate law Michaelis-Menten; pH 6, 25 °C; Km(p-Nitrobenzaldehyde) 0.0012 M, concentration(NADPH) 8e-05 M, Vmax 0.0004467 mol s^-1 g^-1
  NADPH + H+ + p-Nitrobenzaldehyde => NADP+ + p-Nitrobenzyl alcohol; tissue kidney; rate law Michaelis-Menten; pH 6, 25 °C; Km(p-Nitrobenzaldehyde) 3.4e-05 M, concentration(NADPH) 8e-05 M, Vmax 6.45e-05 mol s^-1 g^-1
  NADPH + H+ + p-Nitrobenzaldehyde => p-Nitrobenzyl alcohol + NADP+; tissue kidney; rate law Michaelis-Menten; pH 6, 25 °C; Vmax 0.0004117 mol s^-1 g^-1, Km(p-Nitrobenzaldehyde) 0.0011 M, concentration(NADPH) 8e-05 M
Gallus gallus: aldehyde reductase (EC 1.1.1.21). Source: Isolation and characterization of multiforms of aldehyde reductase in chicken kidney (PMID 6343086).
  NADPH + p-Nitrobenzaldehyde + H+ => NADP+ + p-Nitrobenzyl alcohol; tissue kidney; rate law Michaelis-Menten; pH 6, 25 °C; concentration(NADPH) 8e-05 M, Vmax 0.000125 mol s^-1 g^-1, Km(p-Nitrobenzaldehyde) 0.0029 M
  p-Nitrobenzaldehyde + H+ + NADPH => NADP+ + p-Nitrobenzyl alcohol; tissue kidney; rate law Michaelis-Menten; pH 6, 25 °C; concentration(NADPH) 8e-05 M, Vmax 0.000135 mol s^-1 g^-1, Km(p-Nitrobenzaldehyde) 0.0083 M
Homo sapiens: With NAD(+) or NADP(+) as acceptor (EC 1.1.1).
  H+ + NADPH + p-Nitrobenzaldehyde => NADP+ + p-Nitrobenzyl alcohol; recombinant; pH 7; concentration(NADPH) 5e-05 M, kcat 1.1 s^-1, Km(p-Nitrobenzaldehyde) 0.0022 M, kcat/Km(p-Nitrobenzaldehyde) 500 M^-1 s^-1
Homo sapiens: carbonyl reductase (NADPH) (EC 1.1.1.184).
  p-Nitrobenzaldehyde + H+ + NADPH => NADP+ + p-Nitrobenzyl alcohol; rate law Michaelis-Menten; recombinant; pH 6.5, 25 °C; concentration(NADPH) 0.00013 M, kcat/Km(p-Nitrobenzaldehyde) 75 M^-1 s^-1, Km(p-Nitrobenzaldehyde) 0.00013 M, kcat 0.009833 s^-1
Homo sapiens: carbonyl reductase (NADPH) (EC 1.1.1.184), CBR3 (O75828). Source: Carbonyl reductase from human testis: purification and comparison with carbonyl reductase from human brain and rat testis (PMID 1540623).
  NADPH + p-Nitrobenzaldehyde + H+ => p-Nitrobenzyl alcohol + NADP+; tissue testis; rate law Michaelis-Menten; 30 °C; concentration(NADPH) 0.0001 M, Km(p-Nitrobenzaldehyde) 0.0016 M
  NADPH + p-Nitrobenzaldehyde + H+ => p-Nitrobenzyl alcohol + NADP+; tissue testis; rate law Michaelis-Menten; 30 °C; Km(p-Nitrobenzaldehyde) 0.0015 M, concentration(NADPH) 0.0001 M
  NADPH + p-Nitrobenzaldehyde + H+ => p-Nitrobenzyl alcohol + NADP+; tissue testis; rate law Michaelis-Menten; 30 °C; concentration(NADPH) 0.0001 M, Km(p-Nitrobenzaldehyde) 0.0013 M
  p-Nitrobenzaldehyde + NADPH + H+ => NADP+ + p-Nitrobenzyl alcohol; tissue brain; rate law Michaelis-Menten; 30 °C; Km(p-Nitrobenzaldehyde) 0.0019 M, concentration(NADPH) 0.0001 M
  NADPH + H+ + p-Nitrobenzaldehyde => p-Nitrobenzyl alcohol + NADP+; tissue brain; rate law Michaelis-Menten; 30 °C; concentration(NADPH) 0.0001 M, Km(p-Nitrobenzaldehyde) 0.002 M
  H+ + p-Nitrobenzaldehyde + NADPH => NADP+ + p-Nitrobenzyl alcohol; tissue brain; rate law Michaelis-Menten; 30 °C; concentration(NADPH) 0.0001 M, Km(p-Nitrobenzaldehyde) 0.0021 M
Homo sapiens: carbonyl reductase (NADPH) (EC 1.1.1.184), CBR1 (P16152). Source: Different functions between human monomeric carbonyl reductase 3 and carbonyl reductase 1 (PMID 18493841).
  H+ + p-Nitrobenzaldehyde + NADPH => p-Nitrobenzyl alcohol + NADP+; rate law Michaelis-Menten; recombinant; pH 6.5, 25 °C; Km(p-Nitrobenzaldehyde) 0.0013 M, kcat 3.167 s^-1, concentration(NADPH) 0.00013 M, kcat/Km(p-Nitrobenzaldehyde) 2500 M^-1 s^-1
Homo sapiens: carbonyl reductase (NADPH) (EC 1.1.1.184), CBR1 (P16152). Source: Purification and properties of an NADPH-dependent carbonyl reductase from human brain. Relationship to prostaglandin 9-ketoreductase and xenobiotic ketone reductase (PMID 7005231).
  H+ + NADPH + p-Nitrobenzaldehyde => p-Nitrobenzyl alcohol + NADP+; tissue brain; rate law Michaelis-Menten; pH 6.5, 25 °C; concentration(NADPH) 8e-05 M, Km(p-Nitrobenzaldehyde) 0.0018 M
  H+ + NADPH + p-Nitrobenzaldehyde => p-Nitrobenzyl alcohol + NADP+; tissue brain; rate law Michaelis-Menten; pH 6.5, 25 °C; concentration(NADPH) 0 to 8e-05 M, Km(NADPH) 4e-06 M, concentration(p-Nitrobenzaldehyde) 0.0005 M
  H+ + NADPH + p-Nitrobenzaldehyde => NADP+ + p-Nitrobenzyl alcohol; tissue brain; rate law Michaelis-Menten; pH 6.5, 25 °C; concentration(NADPH) 8e-05 M, Km(p-Nitrobenzaldehyde) 0.0016 M
  NADPH + H+ + p-Nitrobenzaldehyde => p-Nitrobenzyl alcohol + NADP+; tissue brain; rate law Michaelis-Menten; pH 6.5, 25 °C; concentration(p-Nitrobenzaldehyde) 0.0005 M, concentration(NADPH) 0 to 8e-05 M, Km(NADPH) 5e-06 M
  NADPH + H+ + p-Nitrobenzaldehyde => p-Nitrobenzyl alcohol + NADP+; tissue brain; rate law Michaelis-Menten; pH 6.5, 25 °C; Km(p-Nitrobenzaldehyde) 0.002 M, concentration(NADPH) 8e-05 M
  p-Nitrobenzaldehyde + H+ + NADPH => p-Nitrobenzyl alcohol + NADP+; tissue brain; rate law Michaelis-Menten; pH 6.5, 25 °C; concentration(p-Nitrobenzaldehyde) 0.0005 M, concentration(NADPH) 0 to 8e-05 M, Km(NADPH) 1e-05 M
  p-Nitrobenzaldehyde + H+ + NADPH => NADP+ + p-Nitrobenzyl alcohol; tissue brain; inhibited by Cibacron blue 3GA
  H+ + p-Nitrobenzaldehyde + NADPH => NADP+ + p-Nitrobenzyl alcohol; tissue brain; inhibited by Indomethacin
  NADPH + H+ + p-Nitrobenzaldehyde => p-Nitrobenzyl alcohol + NADP+; tissue brain; inhibited by FAD
  NADPH + p-Nitrobenzaldehyde + H+ => p-Nitrobenzyl alcohol + NADP+; tissue brain; inhibited by Dicumarol
  p-Nitrobenzaldehyde + NADPH + H+ => p-Nitrobenzyl alcohol + NADP+; tissue brain; inhibited by Iodoacetic acid
Homo sapiens: carbonyl reductase (NADPH) (EC 1.1.1.184), CBR1 (P16152). Source: Expression, crystallization and preliminary crystallographic analysis of human carbonyl reductase (PMID 7990149).
  H+ + NADPH + p-Nitrobenzaldehyde => NADP+ + p-Nitrobenzyl alcohol; tissue placenta; rate law Michaelis-Menten; recombinant; pH 7; concentration(NADPH) 5e-05 M, kcat 4.4 s^-1, Km(p-Nitrobenzaldehyde) 0.0011 M
Homo sapiens: carbonyl reductase (NADPH) (EC 1.1.1.184), CBR1 (P16152). Source: Properties and tissue distribution of mouse monomeric carbonyl reductase (PMID 9743262).
  H+ + p-Nitrobenzaldehyde + NADPH => p-Nitrobenzyl alcohol + NADP+; tissue liver; rate law Michaelis-Menten; recombinant; pH 7, 25 °C; Vmax 8.667e-05 mol s^-1 g^-1, Km(p-Nitrobenzaldehyde) 0.0009 M, concentration(NADPH) 7.5e-05 M
Homo sapiens: glucuronate reductase (EC 1.1.1.19). Source: Polyol-pathway enzymes of human brain. Partial purification and properties of aldose reductase and hexonate dehydrogenase (PMID 6773519).
  NADPH + p-Nitrobenzaldehyde + H+ => p-Nitrobenzyl alcohol + NADP+; tissue brain; rate law Michaelis-Menten; pH 6.2, 30 °C; Km(p-Nitrobenzaldehyde) 0.000145 M, concentration(NADPH) 0.00012 M
Homo sapiens: alcohol dehydrogenase (NADP+) (EC 1.1.1.2).
  p-Nitrobenzaldehyde + H+ + NADPH => NADP+ + p-Nitrobenzyl alcohol; rate law Michaelis-Menten; recombinant; pH 7, 25 °C; Km(p-Nitrobenzaldehyde) 0.002742 ± 0.00032 M, kcat/Km(p-Nitrobenzaldehyde) 333.3 M^-1 s^-1, concentration(NADPH) 0.0002 M, kcat 0.7833 ± 0.06667 s^-1
  NADPH + H+ + p-Nitrobenzaldehyde => NADP+ + p-Nitrobenzyl alcohol; rate law Michaelis-Menten; recombinant; pH 7, 25 °C; kcat/Km(p-Nitrobenzaldehyde) 3.667e+04 M^-1 s^-1, kcat 6.95 ± 0.08333 s^-1, Km(p-Nitrobenzaldehyde) 0.000191 ± 1.9e-05 M, concentration(NADPH) 0.0002 M
Homo sapiens: alcohol dehydrogenase (NADP+) (EC 1.1.1.2). Source: Purification and properties of human liver aldehyde reductases (PMID 6753936).
  NADPH + p-Nitrobenzaldehyde + H+ => p-Nitrobenzyl alcohol + NADP+; tissue liver; rate law Michaelis-Menten; pH 5.3, 37 °C; Km(p-Nitrobenzaldehyde) 2.9e-05 M, concentration(NADPH) 0.0001 M
Homo sapiens: alcohol dehydrogenase (NADP+) (EC 1.1.1.2), AKR7A3 (O95154). Source: cDNA cloning, expression and activity of a second human aflatoxin B1-metabolizing member of the aldo-keto reductase superfamily, AKR7A3 (PMID 10383892).
  H+ + NADPH + p-Nitrobenzaldehyde => NADP+ + p-Nitrobenzyl alcohol; tissue liver; rate law Michaelis-Menten; recombinant; pH 6.6, 25 °C; concentration(p-Nitrobenzaldehyde) 0.0002 to 0.0016 M, concentration(NADPH) 0.0002 M, concentration(unknown compound) 0.008 to 0.01 mg/ml, Km(p-Nitrobenzaldehyde) 0.0001183 ± 1.6e-05 M, Vmax 1.3e-05 ± 0 mol s^-1 g^-1
Homo sapiens: alcohol dehydrogenase (NADP+) (EC 1.1.1.2), AKR1A1 (P14550). Source: Purification and properties of NADPH-dependent aldehyde reductase from human liver (PMID 16919).
  p-Nitrobenzaldehyde + H+ + NADPH => p-Nitrobenzyl alcohol + NADP+; tissue liver; rate law Michaelis-Menten; pH 7, 25 °C; Km(p-Nitrobenzaldehyde) 0.00015 M, concentration(p-Nitrobenzaldehyde) 0 to 0.0005 M, concentration(NADPH) 0.0001 M, kcat 9.5 s^-1
  H+ + p-Nitrobenzaldehyde + NADPH => NADP+ + p-Nitrobenzyl alcohol; tissue liver; rate law Michaelis-Menten; pH 7, 25 °C; kcat 9.5 s^-1, concentration(NADPH) 0 to 0.0001 M, Km(NADPH) 4e-06 M, concentration(p-Nitrobenzaldehyde) 0.0005 M
  H+ + NADPH + p-Nitrobenzaldehyde => NADP+ + p-Nitrobenzyl alcohol; tissue liver; inhibited by 5-Phenyl-5-ethylhydantoin; IC50(5-Phenyl-5-ethylhydantoin) 3e-05 M, concentration(NADPH) 8e-05 M, concentration(p-Nitrobenzaldehyde) 0.0005 M
  H+ + p-Nitrobenzaldehyde + NADPH => NADP+ + p-Nitrobenzyl alcohol; tissue liver; inhibited by Phenobarbital; IC50(Phenobarbital) 5e-05 M, concentration(NADPH) 8e-05 M, concentration(p-Nitrobenzaldehyde) 0.0005 M
Homo sapiens: alcohol dehydrogenase (NADP+) (EC 1.1.1.2), AKR1A1 (P14550). Source: Purification and properties of human liver aldehyde reductases (PMID 6753936).
  p-Nitrobenzaldehyde + NADPH + H+ => NADP+ + p-Nitrobenzyl alcohol; tissue liver; rate law Michaelis-Menten; pH 7, 37 °C; concentration(NADPH) 0.0001 M, Km(p-Nitrobenzaldehyde) 0.000169 M
Homo sapiens: alcohol dehydrogenase (NADP+) (EC 1.1.1.2), AKR1A1 (P14550). Source: The C-terminal loop of aldehyde reductase determines the substrate and inhibitor  specificity (PMID 8916913).
  p-Nitrobenzaldehyde + NADPH + H+ => p-Nitrobenzyl alcohol + NADP+; concentration(NADPH) 0.0002 M, Km(p-Nitrobenzaldehyde) 0.00025 M, kcat/Km(p-Nitrobenzaldehyde) 2.631e+04 M^-1 s^-1, kcat 6.7 s^-1
  H+ + p-Nitrobenzaldehyde + NADPH => p-Nitrobenzyl alcohol + NADP+; kcat/Km(p-Nitrobenzaldehyde) 1.106e+04 M^-1 s^-1, Km(p-Nitrobenzaldehyde) 0.00038 M, kcat 4.2 s^-1, concentration(NADPH) 0.0002 M
  H+ + NADPH + p-Nitrobenzaldehyde => NADP+ + p-Nitrobenzyl alcohol; rate law Michaelis-Menten; recombinant; pH 7, 25 °C; kcat 5.1 s^-1, kcat/Km(p-Nitrobenzaldehyde) 3.202e+04 M^-1 s^-1, concentration(NADPH) 0.0002 M, Km(p-Nitrobenzaldehyde) 0.00016 M
Homo sapiens: aldehyde reductase (EC 1.1.1.21).
  NADPH + p-Nitrobenzaldehyde + H+ => p-Nitrobenzyl alcohol + NADP+; rate law Michaelis-Menten; pH 7; Km(p-Nitrobenzaldehyde) 1.5e-05 M, Vmax 1.117e-05 mol s^-1 g^-1, concentration(NADPH) 8e-05 M
  p-Nitrobenzaldehyde + NADPH + H+ => p-Nitrobenzyl alcohol + NADP+; rate law Michaelis-Menten; pH 7, 25 °C; kcat 2.667 s^-1, kcat/Km(p-Nitrobenzaldehyde) 8.833e+05 M^-1 s^-1, Km(p-Nitrobenzaldehyde) 3e-06 M, concentration(NADPH) 0.0001 M
  p-Nitrobenzaldehyde + NADPH + H+ => NADP+ + p-Nitrobenzyl alcohol; rate law Inhibition; pH 7, 25 °C; Ki(Sorbinil) 1e-07 M, concentration(NADPH) 0.0001 M
  H+ + p-Nitrobenzaldehyde + NADPH => p-Nitrobenzyl alcohol + NADP+; rate law Inhibition; pH 7, 25 °C; Ki(Tolrestat) 1.5e-08 M, concentration(NADPH) 0.0001 M
  NADPH + p-Nitrobenzaldehyde + H+ => p-Nitrobenzyl alcohol + NADP+; rate law Inhibition; pH 7, 25 °C; concentration(NADPH) 0.0001 M, Ki(Statil) 1.5e-08 M
  NADPH + p-Nitrobenzaldehyde + H+ => NADP+ + p-Nitrobenzyl alcohol; rate law Michaelis-Menten; pH 7, 25 °C; Km(p-Nitrobenzaldehyde) 3.2e-05 M, concentration(NADPH) 0.0001 M, kcat 1.783 s^-1